Organism: Clostridium novyi (strain NT)

Sub-pathway: L-isoleucine from 2-oxobutanoate
Step 2 of 4: Ketol-acid reductoisomerase (NADP(+)), gene ilvC (NT01CX_2028), UniProt A0Q0E9, EC 1.1.1.86
  (2R)-2,3-dihydroxy-3-methylbutanoate + NADP(+) = (2S)-2-acetolactate + NADPH + H(+) [RHEA:22068]
  (2R,3R)-2,3-dihydroxy-3-methylpentanoate + NADP(+) = (S)-2-ethyl-2-hydroxy-3-oxobutanoate + NADPH + H(+) [RHEA:13493]
  Cofactors: Mg(2+)
  Evidence for the pathway: by sequence model
Step 3 of 4: Dihydroxy-acid dehydratase, gene ilvD (NT01CX_2027), UniProt A0Q0E8, EC 4.2.1.9
  (2R)-2,3-dihydroxy-3-methylbutanoate => 3-methyl-2-oxobutanoate + H2O [RHEA:24809]
  (2R,3R)-2,3-dihydroxy-3-methylpentanoate => (S)-3-methyl-2-oxopentanoate + H2O [RHEA:27694]
  Cofactors: [2Fe-2S] cluster, Mg(2+)
  Evidence for the pathway: by sequence model

Pathway: L-isoleucine biosynthesis (amino-acid biosynthesis) in Clostridium novyi (strain NT).
